Relations of Homo sapiens STOM in Comparative Toxicogenomics Database, through Pathway Commons
Gene-to-gene relations here were derived automatically, often by joining two papers through a shared chemical. They need not mean that one gene acts on the other.

STOM has its expression controlled by NOG [PMID 27188386]; TGFB1 [PMID 30165855].
STOM is affected by 17beta-estradiol [PMID 30165855]; 2,4-dibromophenyl 2,4,6-tribromophenyl ether [PMID 31675489]; 5-fluorouracil [PMID 24737281]; BKM120 [PMID 36139627]; Bisphenol B [PMID 34186270]; FR900359 [PMID 37730182]; Vitamin E [PMID 19244175]; actinomycin D [PMID 21527772]; afimoxifene [PMID 21233418]; aflatoxin B1 [PMID 20106945, 21632981, 27153756]; all-trans-retinoic acid [PMID 23830798]; benzo[a]pyrene [PMID 20106945, 21632981, 22316170, 26238291]; benzo[a]pyrene diol epoxide I [PMID 20382639, 26238291]; bisphenol A [PMID 31675489, 34186270]; bisphenol F [PMID 34186270]; cadmium dichloride [PMID 12634122, 26472689]; carbamazepine [PMID 25979313]; copper(II) sulfate [PMID 19549813, 19789285]; cyclophosphamide [PMID 21527772]; cyclosporin A [PMID 25562108, 27989131]; cytarabine [PMID 21198554]; dexamethasone [PMID 25047013]; dichromium trioxide [PMID 12634122]; disodium selenite [PMID 24383545]; diuron [PMID 35967413].
STOM is affected by dorsomorphin [PMID 27188386]; doxorubicin [PMID 29803840]; estrogen [PMID 21233418]; ethyl methanesulfonate [PMID 23649840]; etoposide [PMID 21527772]; formaldehyde [PMID 23649840]; glycidyl methacrylate [PMID 36641056]; ivermectin [PMID 32959892]; lead diacetate [PMID 12634122]; medroxyprogesterone acetate [PMID 18497975]; methyl methanesulfonate [PMID 21527772, 23649840]; panobinostat [PMID 27188386]; paracetamol [PMID 22230336, 29067470, 33387578]; phenylmercury acetate [PMID 26272509, 27188386]; quinolin-8-ol [PMID 21632981]; ribonucleotide; silicon dioxide [PMID 25895662]; sodium arsenite [PMID 12634122, 34032870]; sotorasib [PMID 36139627]; trametinib [PMID 36139627]; trichostatin A [PMID 15901671, 24935251]; tris(2-butoxyethyl) phosphate [PMID 29024780]; valproic acid [PMID 15901671, 23179753, 24935251, 25979313, 29154799]; vorinostat [PMID 18769122].